sulfur metabolism (isethionate) (PW000926)

Organism: Escherichia coli K-12 MG1655
Source: ECMDB

Reactions of these enzymes among the pathway's metabolites
1. Adenosine triphosphate + Water + isethionate => Adenosine diphosphate + Hydrogen ion + Phosphate + isethionate + ADP; enzyme: Aliphatic sulfonates import ATP-binding protein SsuB (ssuB), Putative aliphatic sulfonates transport permease protein ssuC (ssuC), Putative aliphatic sulfonates-binding protein (ssuA)
2. Adenosine triphosphate + Water + Sulfate => Adenosine diphosphate + Phosphate + Hydrogen ion + Sulfate + ADP; enzyme: Sulfate transport system permease protein cysT (cysU), Sulfate transport system permease protein cysW (cysW), Sulfate-binding protein (sbp), Sulfate/thiosulfate import ATP-binding protein cysA (cysA)
3. Adenosine triphosphate + Hydrogen ion + Sulfate => Adenosine phosphosulfate + Pyrophosphate; enzyme: Sulfate adenylyltransferase subunit 1 (cysN), Sulfate adenylyltransferase subunit 2 (cysD)
4. Adenosine phosphosulfate + Adenosine triphosphate => Phosphoadenosine phosphosulfate + Adenosine diphosphate + Hydrogen Ion; enzyme: Adenylyl-sulfate kinase (cysC)
5. Phosphoadenosine phosphosulfate + Water <=> Phosphate + Adenosine phosphosulfate; enzyme: 3'(2'),5'-bisphosphate nucleotidase cysQ (cysQ)
6. Taurine + Adenosine triphosphate + Water => Taurine + Adenosine diphosphate + Phosphate + Hydrogen ion + ADP; enzyme: Taurine import ATP-binding protein TauB (tauB), Taurine transport system permease protein tauC (tauC), Taurine-binding periplasmic protein (tauA)
7. Taurine + Oxoglutaric acid + Oxygen => Sulfite + Succinic acid + Aminoacetaldehyde + Carbon dioxide; enzyme: Alpha-ketoglutarate-dependent taurine dioxygenase (tauD)
8. 3 NADPH + 5 Hydrogen ion + Sulfite => Hydrogen sulfide + 3 Water + 3 NADP; enzyme: Sulfite reductase [NADPH] flavoprotein alpha-component (cysJ), Sulfite reductase [NADPH] hemoprotein beta-component (cysI)
9. O-Acetylserine + Hydrogen sulfide => Hydrogen Ion + Acetic acid + L-Cysteine; enzyme: Cysteine synthase A (cysK), Cysteine synthase B (cysM)
10. L-Cysteine => Hydrogen Ion + Hydrogen sulfide + 2-Aminoacrylic acid; enzyme: Cystathionine beta-lyase metC (metC), Cysteine synthase A (cysK), Cysteine synthase B (cysM), Protein malY (malY), Tryptophanase (tnaA)
11. Cyanide + Thiosulfate => Thiocyanate + Sulfite + Hydrogen ion; enzyme: 3-mercaptopyruvate sulfurtransferase (sseA), Thiosulfate sulfurtransferase PspE (pspE), Thiosulfate sulfurtransferase glpE (glpE)
12. O-Acetylserine => Hydrogen Ion + Acetic acid + L-Cysteine; enzyme: Cysteine synthase B (cysM)

Proteins
3'(2'),5'-bisphosphate nucleotidase cysQ (cysQ, b4214, P22255); 3-mercaptopyruvate sulfurtransferase (sseA, b2521, P31142); Adenylyl-sulfate kinase (cysC, b2750, P0A6J1); Aliphatic sulfonates import ATP-binding protein SsuB (ssuB, b0933, P0AAI1); Alkanesulfonate monooxygenase (ssuD, b0935, P80645); Alpha-ketoglutarate-dependent taurine dioxygenase (tauD, b0368, P37610); Cystathionine beta-lyase metC (metC, b3008, P06721); Cysteine synthase A (cysK, b2414, P0ABK5); Cysteine synthase B (cysM, b2421, P16703); Phosphoadenosine phosphosulfate reductase (cysH, b2762, P17854); Protein malY (malY, b1622, P23256); Putative aliphatic sulfonates transport permease protein ssuC (ssuC, b0934, P75851); Putative aliphatic sulfonates-binding protein (ssuA, b0936, P75853); Sulfate adenylyltransferase subunit 1 (cysN, b2751, P23845); Sulfate adenylyltransferase subunit 2 (cysD, b2752, P21156); Sulfate transport system permease protein cysT (cysU, b2424, P16701); Sulfate transport system permease protein cysW (cysW, b2423, P0AEB0); Sulfate-binding protein (sbp, b3917, P0AG78); Sulfate/thiosulfate import ATP-binding protein cysA (cysA, b2422, P16676); Sulfite reductase [NADPH] flavoprotein alpha-component (cysJ, b2764, P38038); Sulfite reductase [NADPH] hemoprotein beta-component (cysI, b2763, P17846); Taurine import ATP-binding protein TauB (tauB, b0366, Q47538); Taurine transport system permease protein tauC (tauC, b0367, Q47539); Taurine-binding periplasmic protein (tauA, b0365, Q47537); Thiosulfate sulfurtransferase PspE (pspE, b1308, P23857); Thiosulfate sulfurtransferase glpE (glpE, b3425, P0A6V5); Tryptophanase (tnaA, b3708, P0A853)

Metabolites
isethionate; 2-Aminoacrylic acid; 2-Iminopropanoate; ADP; Acetic acid; Adenosine 3',5'-diphosphate; Adenosine phosphosulfate; Adenosine triphosphate; Aminoacetaldehyde; Ammonium; Betaine aldehyde; Carbon dioxide; Cyanide; FMNH2; Flavin Mononucleotide; Hydrogen ion; Hydrogen sulfide; L-Cysteine; Magnesium; NADP; NADPH; O-Acetylserine; Oxoglutaric acid; Oxygen; Phosphate; Phosphoadenosine phosphosulfate; Pyridoxal 5'-phosphate; Pyrophosphate; Pyruvic acid; Succinic acid; Sulfate; Sulfite; Taurine; Thiocyanate; Thiosulfate; Water